# lytic starch monooxygenase
KEGG ortholog K00516
EC: 1.14.99.55

[Functional classification]
KEGG Orthology (KO) > Not Included in Pathway or Brite > Unclassified: metabolism > Enzymes with EC numbers
Enzymes > 1. Oxidoreductases > 1.14  Acting on paired donors, with incorporation or reduction of molecular oxygen > 1.14.99  Miscellaneous > 1.14.99.55  lytic starch monooxygenase

[Cross-references]
CAZy: AA13 CBM20

[References]
Vu VV et al. A family of starch-active polysaccharide monooxygenases. Proc Natl Acad Sci U S A 111:13822-7 (2014) PMID:25201969
Lo Leggio L et al. Structure and boosting activity of a starch-degrading lytic polysaccharide monooxygenase. Nat Commun 6:5961 (2015) PMID:25608804
